Ortholog: diablo
KEGG ortholog K10522
Symbol: DIABLO, SMAC

[Pathways]
  Apoptosis (map04210)
  Apoptosis - multiple species (map04215)

[Diseases]
  Deafness, autosomal dominant (H00604)

[Functional classification]
  KEGG Orthology (KO) > Brite Hierarchies > Protein families: genetic information processing > Ubiquitin system
  KEGG Orthology (KO) > Brite Hierarchies > Protein families: genetic information processing > Mitochondrial biogenesis
  Ubiquitin system > Ubiquitin ligases (E3) > Multi subunit type E3 > Cul3 complex > Adoptor and target recognizing subunit (BTB)
  Mitochondrial biogenesis > Mitochondrial quality control factors > Mitochondrial dynamics > Retention of mitochondria

[Genes in model organisms]
  Homo sapiens (human): DIABLO
  Mus musculus (house mouse): Diablo
  Rattus norvegicus (rat): Diablol1, Diablo
  Danio rerio (zebrafish): diabloa, diablob

[References]
  Morizane Y et al. X-linked inhibitor of apoptosis functions as ubiquitin ligase toward mature caspase-9 and cytosolic Smac/DIABLO. J Biochem 137:125-32 (2005) doi:10.1093/jb/mvi029
  Flanagan L et al. Dimerization of Smac is crucial for its mitochondrial retention by XIAP subsequent to mitochondrial outer membrane permeabilization. Biochim Biophys Acta 1813:819-26 (2011) doi:10.1016/j.bbamcr.2011.02.011
  Du C et al. Smac, a mitochondrial protein that promotes cytochrome c-dependent caspase activation by eliminating IAP inhibition. Cell 102:33-42 (2000) doi:10.1016/S0092-8674(00)00008-8
